3-methylcholanthrylene
Mus musculus, Comparative Toxicogenomics Database, MeSH C051446

3-methylcholanthrylene results in increased expression of mRNA:
- Wapl (PMID 15797623)
